MNXR196901: reaction in the MetaNetX namespace

Reaction: L-alanin-3-yl L-histidin-5-yl sulfoxide = mercaptohistidine + pyruvate + H2O
Not balanced or not checked.

The same reaction in each source database:
- MetaCyc RXN-15848: L-alanin-3-yl L-histidin-5-yl S-oxide => mercaptohistidine + pyruvate + H2O
